Lysine degradation, bacteria, L-lysine => succinate
KEGG module M00956
Class: Pathway modules > Amino acid metabolism > Lysine metabolism

Reaction steps:
Step 1: L-Lysine => Cadaverine. L-Lysine <=> Cadaverine + CO2 (R00462, EC 4.1.1.18); catalysed by lysine decarboxylase (ldcC, cadA, K01582). Genes: E. coli ldcC, cadA.
Step 2: Cadaverine => 5-Aminopentanal. Cadaverine + 2-Oxoglutarate <=> 5-Aminopentanal + L-Glutamate (R12214, EC 2.6.1.82); catalysed by putrescine aminotransferase (patA, K09251). Genes: E. coli patA.
Step 3: 5-Aminopentanal => 5-Aminopentanoate. 5-Aminopentanal + NAD+ + H2O <=> 5-Aminopentanoate + NADH + H+ (R12215, EC 1.2.1.19); catalysed by aminobutyraldehyde dehydrogenase (prr, K00137). Genes: E. coli patD.
Step 4: 5-Aminopentanoate => 5-Oxopentanoate. 5-Aminopentanoate + 2-Oxoglutarate <=> 5-Oxopentanoate + L-Glutamate (R02274, EC 2.6.1.48); catalysed by 4-aminobutyrate aminotransferase / (S)-3-amino-2-methylpropionate transaminase / 5-aminovalerate transaminase (gabT, K07250). Genes: E. coli gabT.
Step 5: 5-Oxopentanoate => Glutarate. 5-Oxopentanoate + NAD+ + H2O <=> Glutarate + NADH + H+ (R02401, EC 1.2.1.20); catalysed by succinate-semialdehyde dehydrogenase / glutarate-semialdehyde dehydrogenase (gabD, K00135). Genes: budding yeast UGA2; E. coli gabD.
Step 6: Glutarate + 2-Oxoglutarate => (S)-2-Hydroxyglutarate + Succinate. Glutarate + 2-Oxoglutarate + Oxygen <=> (S)-2-Hydroxyglutarate + Succinate + CO2 (R12216, EC 1.14.11.64); catalysed by glutarate dioxygenase (csiD, K15737). Genes: E. coli glaH.
Step 7: (S)-2-Hydroxyglutarate => 2-Oxoglutarate. (S)-2-Hydroxyglutarate + Quinone <=> 2-Oxoglutarate + Hydroquinone (R12217, EC 1.1.5.13); catalysed by (S)-2-hydroxyglutarate dehydrogenase (lhgO, K15736). Genes: E. coli lhgD.

Required orthologs, block by block:
Step 1: lysine decarboxylase (ldcC, cadA, K01582)
Step 2: putrescine aminotransferase (patA, K09251)
Step 3: aminobutyraldehyde dehydrogenase (prr, K00137)
Step 4: 4-aminobutyrate aminotransferase / (S)-3-amino-2-methylpropionate transaminase / 5-aminovalerate transaminase (gabT, K07250)
Step 5: succinate-semialdehyde dehydrogenase / glutarate-semialdehyde dehydrogenase (gabD, K00135)
Step 6: glutarate dioxygenase (csiD, K15737)
Step 7: (S)-2-hydroxyglutarate dehydrogenase (lhgO, K15736)

Logical definition:
K01582 K09251 K00137 K07250 K00135 K15737 K15736

Organisms with the complete set:
  189 genomes: Bacteria 189
  Including Escherichia coli K-12 MG1655

Pathways:
  Lysine degradation (map00310)
  Metabolic pathways (map01100)
  Microbial metabolism in diverse environments (map01120)

References:
  Knorr S et al. Widespread bacterial lysine degradation proceeding via glutarate and L-2-hydroxyglutarate. Nat Commun 9:5071 (2018) PMID:30498244
